MNXR107965: dihydroflavonol,2-oxoglutarate:oxygen oxidoreductase

Reaction: (2R,3R)-dihydrokaempferol (MNXM1125) + 2-oxoglutarate (MNXM1368744) + O2 (MNXM735438) = CO2 (MNXM13) + kaempferol (MNXM1672) + H(+) (MNXM1) + succinate (MNXM25) + H2O (WATER)
Mass and charge balanced.
Compounds:
- (2R,3R)-dihydrokaempferol (MNXM1125; chebi:15401), C15H12O6, charge 0, SMILES O=C1C2=C(O)C=C(O)C=C2O[C@H](C2=CC=C(O)C=C2)[C@H]1O
- 2-oxoglutarate (MNXM1368744; chebi:16810), C5H4O5, charge -2, SMILES O=C([O-])CCC(=O)C(=O)[O-]
- O2 (MNXM735438; chebi:15379), O2, charge 0, SMILES O=O
- CO2 (MNXM13; chebi:16526), CO2, charge 0, SMILES O=C=O
- kaempferol (MNXM1672; chebi:58573), C15H9O6, charge -1, SMILES O=C1C([O-])=C(C2=CC=C(O)C=C2)OC2=C1C(O)=CC(O)=C2
- H(+) (MNXM1; mnx:PROTON), H, charge 1, SMILES [H+]
- succinate (MNXM25; chebi:30031), C4H4O4, charge -2, SMILES O=C([O-])CCC(=O)[O-]
- H2O (WATER; mnx:WATER), H2O, charge 0, SMILES [H]O[H]
EC numbers: 1.14.11.23 (Transferred entry: 1.14.20.6); 1.14.20.6 (flavonol synthase)

The same reaction in each source database:
- KEGG R03126 (dihydroflavonol,2-oxoglutarate:oxygen oxidoreductase): Dihydrokaempferol + 2-Oxoglutarate + Oxygen <=> Kaempferol + Succinate + CO2 + H2O
- MetaCyc RXN1F-93: (+)-dihydrokaempferol + 2-oxoglutarate + dioxygen => kaempferol + succinate + CO2 + H2O + H+
- Rhea 61132: (2R,3R)-dihydrokaempferol + 2-oxoglutarate + O2 = kaempferol + succinate + CO2 + H2O + H(+)
- ModelSEED rxn28380 (RXN1F-93.r): O2 + 2-Oxoglutarate + Aromadendrin = H2O + CO2 + Succinate + H+ + Kaempferol
